MNXR202297: reaction in the MetaNetX namespace

Reaction: acetyl-CoA (MNXM1104266) + cyathin A3 (MNXM47986) = 11-O-acetylcyathin A3 (MNXM1378769) + CoA (MNXM727276)
Mass and charge balanced.
Compounds:
- acetyl-CoA (MNXM1104266; chebi:57288), C23H34N7O17P3S, charge -4, SMILES CC(=O)SCCNC(=O)CCNC(=O)[C@H](O)C(C)(C)COP(=O)([O-])OP(=O)([O-])OC[C@H]1O[C@@H](N2C=NC3=C2N=CN=C3N)[C@H](O)[C@@H]1OP(=O)([O-])[O-]
- cyathin A3 (MNXM47986; chebi:3985), C20H30O3, charge 0, SMILES CC(C)C1=C2[C@H]3C[C@@H](O)C(CO)=CC(=O)[C@]3(C)CC[C@@]2(C)CC1
- 11-O-acetylcyathin A3 (MNXM1378769; chebi:194355), C22H32O4, charge 0, SMILES CC(=O)O[C@@H]1C[C@@H]2C3=C(C(C)C)CC[C@]3(C)CC[C@@]2(C)C(=O)C=C1CO
- CoA (MNXM727276; chebi:57287), C21H32N7O16P3S, charge -4, SMILES CC(C)(COP(=O)([O-])OP(=O)([O-])OC[C@H]1O[C@@H](N2C=NC3=C2N=CN=C3N)[C@H](O)[C@@H]1OP(=O)([O-])[O-])[C@@H](O)C(=O)NCCC(=O)NCCS
EC numbers: 2.3.1

The same reaction in each source database:
- MetaCyc RXN-23556: cyathin A3 + acetyl-CoA => 11-O-acetylcyathin A3 + coenzyme A
- Rhea 75571: cyathin A3 + acetyl-CoA = 11-O-acetylcyathin A3 + CoA
